Reaction catalysed:
- (E)-4-coumarate + H2O = 4-hydroxybenzaldehyde + acetate
Rhea reactions: (E)-4-coumarate + H2O = 4-hydroxybenzaldehyde + acetate (RHEA:78827)
Pathways recorded on its proteins:
- Aromatic compound metabolism; phenylpropanoid biosynthesis (1)

Swiss-Prot proteins (1 in 1 organisms):
- Vanilla planifolia (Vanilla): 4HBS (P0DO76)

This is EC 4.1.2.66, 4-coumarate hydratase/lyase.
Other names: 4-hydroxybenzaldehyde synthase
Class: Lyases (EC 4.-.-.-) > Carbon-carbon lyases (EC 4.1.-.-) > Aldehyde-lyases (EC 4.1.2.-)
Comments:
- The enzyme has been purified from vanilla pods of the orchid Vanilla planifolia.
- It is higly specific for 4-coumarate.
- Similar compounds such as cinnamate, caffeate, sinapate and o-coumarate are not substrates.
